Candidate Homo sapiens genes, from OCR of the figure and alias matching: CDK1, NFKB2, MAP2K4, CTSS, TLR3, TLR10, IKBKE, YWHAB, TLR6, TCIRG1, CNPY3, TLR2, MAPKAPK3, MAP3K1, NOD2, PIK3R4, TICAM1, GRB2, PIK3R1, TSC1, SHC3, TIRAP, MLST8, TAB3, STRADA, UNC93B1, HRAS, IKBKG, SIGIRR, TICAM2, MAP2K3
Candidate Mus musculus genes, from OCR of the figure and alias matching: Cdk1, Nfkb2, Map2k4, Ctss, Tlr3, Ikbke, Ywhab, Tlr6, Tcirg1, Cnpy3, Tlr2, Mapkapk3, Map3k1, Nod2, Pik3r4, Ticam1, Grb2, Pik3r1, Tsc1, Shc3, Tirap, Mlst8, Tab3, Strada, Unc93b1, Hras, Ikbkg, Sigirr, Ticam2, Map2k3

Caption: Genes involved in adipose tissue TLR‐ and insulin receptor signaling correlated with changes in plasma concentration of fetuin‐A and FFAs. (A) Genes involved in adipose tissue TLR‐signaling correlated with plasma fetuin‐A levels. (B) Genes involved in adipose tissue insulin receptor signaling correlated with plasma fetuin‐A levels. (C) Genes involved in adipose tissue TLR‐signaling correlated with plasma FFAs levels. (D) Genes involved in adipose tissue insulin receptor signaling correlated with plasma FFAs levels. (E) Genes involved in adipose tissue TLR‐signaling correlated with the interaction between plasma fetuin‐A and FFAs levels. (F) Genes involved in adipose tissue insulin receptor signaling correlated with the interaction between plasma fetuin‐A and FFAs levels. The relationship between gene expression and plasma concentration of fetuin‐A and FFAs was modeled using linear regression. The genes predicted by the model were overlapped with KEGG, Reactome, and Biocarta pathways related to TLR‐ and insulin receptor signaling using a hypergeometric distribution, to test if the overlap was larger than expected by chance. The statistics and more details regarding the pathway analyses are presented in the legend to Table and the method section. Thinner lines indicate the strongest significance. “:” is the Wilkinson‐Rogers symbolic description of factorial models for analyses of variance indicating an interaction.
Paper: Interaction between plasma fetuin‐A and free fatty acids predicts changes in insulin sensitivity in response to long‐term exercise. Sindre Lee, et al. Physiol Rep. 2017 Mar;5(5):e13183. PMC5350184, F2
Pathway figure: Genes involved in adipose tissue TLR‐ and insulin receptor signaling correlated with changes in plasma concentration of fetuin‐A and FFAs
